Organism: Homo sapiens

Regulation collected from pathway and interaction resources:
- FOXP3 (Forkhead box protein P3) regulates transcription of [this gene product] [HTRIdb; PMID 20554955]

Intercellular roles and location: intracellular

Target: LIAT1
Identifier: Q6ZQX7
Protein name: Protein LIAT1